Organism: Escherichia coli K-12 MG1655
Source: RegulonDB 14.5
Location: 1370216-1382852, forward strand
Promoter sequences: the transcription start is the capital letter

Genes in order:
1. ycjM (b1309): glucosylglycerate phosphorylase
2. ycjN (b1310): putative ABC transporter substrate binding lipoprotein YcjN
3. ycjO (b1311): putative ABC transporter membrane subunit YcjO
4. ycjP (b1312): putative ABC transporter membrane subunit YcjP
5. ycjQ (b1313): D-guloside 3-dehydrogenase
6. ycjR (b1314): 3-dehydro-D-guloside 4-epimerase
7. ycjS (b1315): D-glucoside 3-dehydrogenase
8. ycjT (b1316): kojibiose phosphorylase
9. ycjU (b1317): β-phosphoglucomutase
10. ycjV (b1318): putative ABC transporter ATP-binding protein YcjV
11. ymjB (b4524): hypothetical protein YmjB
12. ompG (b1319): outer membrane porin G

Transcription units:
- ycjM, ycjN, ycjO, ycjP, ycjQ, ycjR, ycjS, ycjT, ycjU, ycjV, ymjB, ompG; repressed by YcjW. Weak evidence, PMID 31253770, 31964733.
- ompG. Weak evidence.

Operon: ycjMNOPQRSTUV-ymjB-ompG
